Location of the C-terminal proton release pathway, as suggested by x-ray crystallography studies
Structural Basis for the Function of the C-Terminal Proton Release Pathway in the Calcium Pump. L. Michel Espinoza-Fonseca. Int J Mol Sci. 2021 Apr;22(7):3507. PMC8037123, F1

Location of the C-terminal proton release pathway, as suggested by x-ray crystallography studies. (a) Schematic representation of SERCA (sarco/endoplasmic reticulum (SR) Ca2+-ATPase) transport cycle showing the major biochemical intermediates of the pump. Proton transporting events in the cycle are shown in the dashed box. Low-Ca2+ affinity (E2) and high-Ca2+ affinity (E1) states of SERCA are shown in blue and red, respectively. (b) The pathway is shown inside the red box showing the presence of crystallographic water molecules inside this pore (cyan). We show the location of the N-terminal (blue) and C-terminal (red) regions of SERCA. The yellow spheres show the boundaries of the lipid bilayer. For this figure, we used the crystal of SERCA in the E2 state bound to AlF4- and the inhibitor thapsigargin (PDB: 3n5k []).

Automatic matches of the figure's words to Homo sapiens gene names (unchecked): WDTC1
